pyranicin
Bos taurus, Comparative Toxicogenomics Database, MeSH C475590

Pyranicin results in decreased activity of protein:
- POLA1 (PMID 18202768)
